Organism: Homo sapiens
Source: PhosphoSitePlus regulatory sites

Modified sites with a known effect (4):
- K257 ubiquitylation: HLQERVDkGIETDGS | domain SUFU_C | function: protein degradation | process: cell growth, induced; transcription, induced | PMID 18997815
- S342 phosphorylation: LAHDRAPsRKDSLES | domain SUFU_C | function: molecular association, regulation; protein stabilization; intracellular localization | protein binding: FBXL17 (disrupted) | PMID 21317289; 27234298
- S346 phosphorylation: RAPSRKDsLESDSST | domain SUFU_C | function: molecular association, regulation; protein stabilization; intracellular localization; phosphorylation | protein binding: FBXL17 (disrupted) | PMID 21317289; 27234298
- S352 phosphorylation: DSLESDSsTAIIPHE | domain SUFU_C | function: molecular association, regulation | protein binding: FBXL17 (disrupted) | PMID 27234298

Protein: SUFU (SUFU negative regulator of hedgehog signaling)
Protein type: Adaptor/scaffold; Transcription, coactivator/corepressor; Tumor suppressor
UniProt: Q9UMX1
